PRNP-ApolopoproteinE3 complex
Homo sapiens, CORUM

Functions: protein binding
Purification: coimmunoprecipitation; pull down
Reference: PMID 16764853

Subunits (2):
- Q13791: Apolipoprotein E3
- PRNP (prion protein (Kanno blood group)): Major prion protein
